alpha-phenyl-1-(2-phenylethyl)-4-piperidinemethanol
Mus musculus, Comparative Toxicogenomics Database, MeSH C066169

Interactions in context:
- [alpha-phenyl-1-(2-phenylethyl)-4-piperidinemethanol binds to and results in decreased activity of HTR2A protein] which results in decreased susceptibility to Cocaine (PMID 10764922)
- alpha-phenyl-1-(2-phenylethyl)-4-piperidinemethanol inhibits the reaction [p-Chloroamphetamine results in increased expression of HTR2A mRNA] (PMID 32437895)
- alpha-phenyl-1-(2-phenylethyl)-4-piperidinemethanol inhibits the reaction [p-Chloroamphetamine results in increased expression of HTR2A protein] (PMID 32437895)
- alpha-phenyl-1-(2-phenylethyl)-4-piperidinemethanol inhibits the reaction [p-Chloroamphetamine results in increased phosphorylation of PRKCD protein] (PMID 32437895)

Effects on cell and tissue processes:
- alpha-phenyl-1-(2-phenylethyl)-4-piperidinemethanol inhibits the reaction [p-Chloroamphetamine affects behavior] (PMID 32437895)
- alpha-phenyl-1-(2-phenylethyl)-4-piperidinemethanol affects the reaction [[p-Chloroamphetamine affects serotonin metabolic process] which affects the abundance of Hydroxyindoleacetic Acid], in Hypothalamus (PMID 32437895)
- alpha-phenyl-1-(2-phenylethyl)-4-piperidinemethanol affects the reaction [[p-Chloroamphetamine affects serotonin metabolic process] which affects the abundance of Serotonin], in Hypothalamus (PMID 32437895)
- alpha-phenyl-1-(2-phenylethyl)-4-piperidinemethanol affects the reaction [[p-Chloroamphetamine affects serotonin metabolic process] which affects the abundance of Serotonin metabolite], in Hypothalamus (PMID 32437895)
